Add3 (MGI:MGI:1351615)
Organism: Mus musculus
Type: Gene Ontology causal activity model

Annotated activities:
- Add3 has structural constituent of cytoskeleton [PMID 10485892]
Other statements:
- Add3 (located in cell cortex) [PMID 1864459]
- Add3 (located in cell-cell junction) [PMID 1864459]
- Add3 (located in condensed nuclear chromosome (part of oocyte)) [PMID 1864459]
- Add3 (located in cytoplasm (part of follicular epithelial cell)) [PMID 1864459]
- Add3 (located in cytoskeleton) [PMID 10485892]
- Add3 (located in membrane) [PMID 10485892]
- Add3 (located in postsynaptic density) [PMID 17114649]